TMC8: pathway-derived functional interactions
Reactome functional interaction network. Organism: Homo sapiens.

- TMC8 is acted on by [expression control] EP300.